GSK3B (Homo sapiens): relations recorded in PhosphoSitePlus

GSK3B changes the state of APC [PMID 9312064, 9482734, 10023673, 10421629, 10488109, 10581160 and 15 more]; CTNNB1 [PMID 8666229, 9065402, 9233789, 9312064, 9482734, 9990852 and 126 more]; DPYSL5 [PMID 15652488, 15676027, 17287340, 17607942, 25040932]; GYS1 [PMID 8816781, 10364240, 14680475, 16873531, 17167773, 17478001 and 39 more]; HRAS [PMID 9345283, 22494971, 25246272, 30413483]; JUN [PMID 1516134, 1846781, 7744008, 10523630, 11114721, 16023596 and 24 more]; LRP6 [PMID 14731402, 15084453, 16341017, 16890161, 18362152, 18772438 and 29 more]; MAPT [PMID 7706316, 8318230, 8506352, 8858002, 8930358, 8999860 and 281 more]; MYC [PMID 1651323, 8386367, 10551811, 10706881, 10713166, 10866684 and 119 more]; RELA [PMID 15280197, 15465828, 16046471, 16148147, 16407239, 17640567 and 14 more]; SUFU [PMID 16371461, 16611981, 16705181, 19276368, 20071362, 20363803 and 10 more]; TP53 [PMID 9315650, 9571186, 9620776, 10733583, 11007451, 11585729 and 8 more].
GSK3B controls phosphorylation of ACBD5 [PMID 35019937]; ADD2 [PMID 18510355, 19413330, 19651622, 20363803, 20886841, 21406692 and 8 more]; AHR [PMID 34198826]; AKAP11 [PMID 23749302, 26088133, 27251275]; APBB1 [PMID 28963516]; APC [PMID 15327768, 17910481]; AREL1 [PMID 27162139]; ATP2A2 [PMID 15302935, 18452278, 18578522, 18669648, 18691976, 19415658 and 36 more]; ATXN3 [PMID 17434145, 27251275]; BAX [PMID 15525785, 17911107]; BCAM [PMID 15975931]; BCL2L1 [PMID 12633850, 17369848, 18794113, 18974096, 19574224, 20363734 and 10 more]; BCL2L12 [PMID 22262180, 29749471]; BCLAF1 [PMID 15659558, 16083285, 17287340, 17570479, 17924679, 18187866 and 52 more]; BLM [PMID 20068231, 20860994, 21983960, 23186163, 23312004, 24719451 and 3 more]; BMAL1 [PMID 20049328]; BORA [PMID 23442801, 23970419]; CABYR [PMID 15752768]; CAP1 [PMID 16674116, 17924679, 18088087, 18187866, 18212344, 18510355 and 41 more]; CCND1 [PMID 10766840, 11751903, 15735756, 16103118, 16153639, 16504004 and 22 more]; CCND2 [PMID 17486076, 22617229, 24705253, 27843138]; CCND3 [PMID 15252116, 15326477, 16331257, 22115753, 22617229, 22885699 and 2 more]; CCNE1 [PMID 8861947, 10500095, 10652300, 11237742, 14536078, 15364936 and 10 more]; CD274 [PMID 27572267]; CDC25A [PMID 12110582, 12759351, 14681206, 14752276, 15798217, 18167338 and 6 more].
GSK3B controls phosphorylation of CDKN1A [PMID 11779850, 12058028, 17283049, 19364816, 19822666, 23737759 and 3 more]; CDX2 [PMID 16027724]; CEACAM1 [PMID 11278391, 11313949, 23499736, 34656562, 34666041]; CEBPB [PMID 22080951, 25814448]; CEBPD [PMID 23993701]; CIITA [PMID 17991736]; CLASP2 [PMID 19638411, 20363803, 20686112, 21406692, 21712546, 21983960 and 10 more]; CLOCK [PMID 19946213, 23186163, 23312004, 24719451, 25159151, 25850435 and 1 more]; CREB1 [PMID 7798217, 12900420, 15073527, 20541704]; CTNNB1 [PMID 8666229, 9065402, 9233789, 9312064, 9482734, 9990852 and 117 more]; CTPS1 [PMID 16097034, 17681942, 18088087, 18452278, 18491316, 18669648 and 20 more]; DCX [PMID 21159948, 22359282]; DES [PMID 19764811, 20166139, 23312004, 24275569, 24413773, 24670416 and 3 more]; DNM1L [PMID 17494752, 17924679, 18088087, 18187866, 18234856, 18669648 and 116 more]; DNMT1 [PMID 15302935, 17081983, 18452278, 18669648, 19276368, 19413330 and 44 more]; DPYSL2 [PMID 10757975, 15466863, 15652488, 15676027, 16611631, 16964243 and 60 more]; DPYSL3 [PMID 15466863, 15652488, 15676027, 16611631, 17607942, 18212344 and 32 more]; DPYSL5 [PMID 17287340, 25040932]; DROSHA [PMID 20363803, 20554852, 21406692, 21674040, 21857030, 22424773 and 3 more]; DSP [PMID 7525582, 18669648, 24719451, 25010392, 25159151, 25733715 and 1 more]; E2F1 [PMID 10428966, 17050006, 18794805, 20447425, 20616879, 27903963 and 2 more]; EGLN2 [PMID 24719451, 27251275, 28036276]; EIF4EBP1 [PMID 9465032, 10364159, 10942774, 11410517, 11553333, 11691836 and 200 more]; EIF6 [PMID 14654845, 18669648, 20068231, 21659604, 21665150, 21712546 and 11 more]; ENDOG [PMID 33473107].
GSK3B controls phosphorylation of ERG [PMID 32871104]; ESR1 [PMID 7476978, 7491495, 8308015, 9528769, 10428798, 10949034 and 83 more]; ETS1 [PMID 23186163, 34023818]; EZH2 [PMID 18669648, 19276368, 19664994, 19690332, 19691289, 20860994 and 11 more]; FANCL [PMID 23783032]; FBXL2 [PMID 21983960, 23312004, 23542741, 24719451, 27010866, 27251275]; FBXL20 [PMID 17494752, 18088087, 18578522, 18669648, 19690332, 20230923 and 27 more]; FBXL21P [PMID 32937135]; FBXO4 [PMID 15302935, 18187866, 18598945, 19413330, 19651622, 19690332 and 16 more]; FCAR [PMID 30766540]; FOXL2 [PMID 18452278, 21712546, 21983960, 22022399, 23186163, 23312004 and 3 more]; FOXM1 [PMID 26912724]; FOXP3 [PMID 27432879]; FRAT1 [PMID 16982607]; GATA6 [PMID 22617229, 24670416, 27251275, 27273097]; GCM1 [PMID 19416964, 20855292]; GFI1 [PMID 23749302, 31289136]; GLE1 [PMID 19690332, 19691289, 20068231, 21983960, 22115753, 22424773 and 9 more]; GRB14 [PMID 20166139, 24275569, 24535599, 24719451, 27251275, 28130417]; GYS1 [PMID 14680475, 16873531, 17167773, 17478001, 17698598, 18669648 and 37 more]; H1-5 [PMID 16377619, 18669648, 19136008, 19609548, 19664995, 19690332 and 17 more]; HDAC4 [PMID 18045992, 21118993]; HNRNPD [PMID 11903055, 12819194, 12819195, 16674116, 17287340, 18212344 and 42 more]; HRAS [PMID 22494971, 30413483]; HSF1 [PMID 8940068, 8946918, 9121459, 9535852, 9660838, 12646186 and 56 more].
GSK3B controls phosphorylation of HSP90AA1 [PMID 22824801, 27251275]; HSP90AB1 [PMID 18669648, 21983960, 22824801, 22828320, 23749302, 24667141 and 4 more]; HSPA1A [PMID 19764811, 20068231, 21659604, 22824801, 23911959, 24275569 and 4 more]; IKBKG [PMID 12657630, 17977820, 21983960, 23749302, 25159151, 25850435 and 3 more]; IKZF3 [PMID 22496350, 23312004, 23911959, 27184836, 27251275, 34966541]; IL17RA [PMID 23749302, 26871944]; IRF1 [PMID 30854564]; IRF3 [PMID 19153595, 20511230, 22424773, 23685991, 24275658, 24719451 and 3 more]; JUN [PMID 1516134, 1846781, 7744008, 16023596, 17215518, 17482134 and 22 more]; JUNB [PMID 17081983, 18452278, 18669648, 19651622, 19690332, 20068231 and 27 more]; KAT5 [PMID 12468530, 16103124, 18669648, 20363803, 20686112, 21552520 and 19 more]; KDM1A [PMID 27501329]; KLC2 [PMID 20534517, 22424773, 22617229, 23186163, 23749302, 23911959 and 6 more]; KLF5 [PMID 20484041, 24398687]; KNSTRN [PMID 35201967]; LRP6 [PMID 14731402, 16341017, 16890161, 18772438, 20303298, 21237163 and 27 more]; MACF1 [PMID 18669648, 19690332, 21295697, 21712546, 21983960, 22617229 and 9 more]; MAFA [PMID 18042454, 19407223, 23660596, 35406570]; MAP3K11 [PMID 11969422, 17711861, 18669648, 18691976, 19369195, 19690332 and 12 more]; MAPRE1 [PMID 17287340, 21983960, 22547687, 23186163, 23749302, 24930764 and 4 more]; MAPT [PMID 7706316, 8318230, 8506352, 8858002, 8930358, 8999860 and 281 more]; MARK2 [PMID 18424437, 18669648, 18691976, 19664994, 20097925, 21712546 and 4 more]; MCL1 [PMID 12223490, 15241487, 16543145, 17463001, 18220336, 18676833 and 25 more]; MITF [PMID 9440696, 10587587, 10673502, 25605940, 30150413, 31123060]; MUC1 [PMID 9819408, 21712546, 23186163, 23312004, 24670416, 24719451 and 2 more].
GSK3B controls phosphorylation of MYBPC3 [PMID 20018870, 20151718, 20850451, 23277198, 23619294, 31519753]; MYC [PMID 1651323, 8386367, 10551811, 10706881, 10713166, 10866684 and 119 more]; MYCL [PMID 1312697]; MYCN [PMID 15302935, 19111882, 20363803, 20393185, 21406692, 21659604 and 17 more]; MYLK [PMID 11964068, 15310280, 18088087, 19651622, 20886841, 21983960 and 6 more]; NACA [PMID 15005626, 18669648, 19690332, 21659604, 21712546, 21983960 and 3 more]; NBR1 [PMID 24879152, 25159151]; NEFH [PMID 18510355, 19530163, 24275569]; NFE2L1 [PMID 23623971]; NFE2L2 [PMID 16551619, 21245377, 22142471, 22751928, 22964642, 29717933 and 2 more]; NFKB2 [PMID 20513428, 21712546, 22388891, 22424773, 22864569, 23312004 and 4 more]; NIFK [PMID 11342549, 16244663, 16565220, 17287340, 18669648, 19413330 and 17 more]; NR1D1 [PMID 16484495]; NR3C1 [PMID 18838540, 21712546, 30250038]; OGT [PMID 23395175]; OSBP2 [PMID 23186163, 23749302, 30925160]; PGR [PMID 23880761]; PHLPP1 [PMID 19797085]; PIAS1 [PMID 26157031]; PICK1 [PMID 24670416, 24719451, 26472923, 27251275]; PKM [PMID 17525332, 29262861, 30297868]; PPIF [PMID 23312004, 32814770]; PPP1R2 [PMID 9405437, 11320080, 12697755, 12761178, 18062707, 21983960 and 3 more]; PRKAA1 [PMID 18669648, 18691976, 19369195, 19376078, 19690332, 20071362 and 19 more]; PRKCE [PMID 18458086, 18604201, 18691976, 25159151, 25850435, 27251275 and 1 more].
GSK3B controls phosphorylation of PSEN1 [PMID 11104755, 17360711, 17389597, 22496350]; PTEN [PMID 12297295, 16107342, 19208634, 20940307, 24047694, 24275569 and 3 more]; PTTG1 [PMID 21757741, 35988650]; RAB11FIP5 [PMID 20068231, 20363803, 22617229, 23312004, 23749302, 23836654 and 7 more]; RAPH1 [PMID 37632751]; RASSF1 [PMID 20069457]; RBM38 [PMID 24142875, 25622105, 25823026, 30567739, 33472892, 33664057 and 1 more]; RCAN1 [PMID 12809556, 16126726, 17081983, 19081932, 19651622, 19690332 and 20 more]; RELA [PMID 15280197, 15465828, 16046471, 16148147, 16407239, 18201972 and 12 more]; RELB [PMID 18669648, 19690332, 20068231, 21217772, 21983960, 23312004 and 5 more]; RFX1 [PMID 15302935, 21712546, 24349301, 26041775]; RICTOR [PMID 19720745, 19935711, 19995915, 21343617, 21413766, 21983960 and 1 more]; RPTOR [PMID 15302935, 16964243, 18187866, 18220336, 18439900, 18452278 and 95 more]; RXRA [PMID 29137318, 30518934]; SFPQ [PMID 17287340, 18212344, 18220336, 18669648, 19276368, 19413330 and 23 more]; SIGIRR [PMID 33400290]; SLC6A4 [PMID 32797733]; SMAD1 [PMID 17289590]; SMAD4 [PMID 25373906]; SNAI1 [PMID 15448698, 15647282, 19004823, 19923321, 20305697, 22424773 and 4 more]; SNAI2 [PMID 22727060, 23851495, 24662826, 25855378]; SNCA [PMID 10617630, 10852916, 11813001, 12505616, 14579119, 14645218 and 84 more]; SNCAIP [PMID 16174773, 21552520]; SOX2 [PMID 19144917, 19664995, 20815410, 21406692, 21983960, 22474382 and 5 more]; SOX9 [PMID 24782546, 27251275, 27566146, 27625374].
GSK3B controls phosphorylation of SP1 [PMID 18239466, 19372209, 30181396]; SPAG5 [PMID 16565220, 18055457, 18691976, 21712546, 22067460]; SPI1 [PMID 24275569, 33188146]; SQLE [PMID 35767703]; SRC [PMID 2136766, 7578094, 9271228, 10958798, 11278940, 11304462 and 366 more]; SREBF1 [PMID 16825193, 19126544, 22384276, 25159151, 26759235]; SRF [PMID 12684542, 18669648, 19664994, 20068231, 21659604, 21712546 and 19 more]; STAT2 [PMID 9153303, 31843895]; STAT3 [PMID 7543024, 9153303, 9305919, 10521505, 10542198, 10660304 and 183 more]; STK38 [PMID 22142472, 25159151, 26057687]; STMN3 [PMID 22577147, 24589734]; SUFU [PMID 19276368, 20071362, 20363803, 21317289, 21712546, 22424773 and 7 more]; TBK1 [PMID 11839743, 18356163, 19369195, 21145761, 22322096, 22851696 and 54 more]; TCAP [PMID 18452278, 19764811, 22673903, 24280220, 27251275, 32937135]; TNKS [PMID 17026964, 21818122]; TOP2A [PMID 7635160, 21254166, 24719451]; TP53 [PMID 9315650, 9571186, 9620776, 10733583, 11007451, 11585729 and 6 more]; TRAF6 [PMID 30806153]; TRIM72 [PMID 22673903, 23312004, 36337049]; UNG [PMID 15302935, 16964243, 17287340, 18079698, 18234856, 18452278 and 34 more]; USF1 [PMID 11532965, 16622840, 19389701, 21873430, 21983960, 23186163 and 6 more]; USF2 [PMID 25238393, 27251275, 31013770]; VDAC1 [PMID 18381814, 20068231, 20164059, 20833797, 21406692, 21712546 and 8 more]; VHL [PMID 16847331, 20637892, 23749302, 27251275]; WEE1 [PMID 24817118].
GSK3B controls phosphorylation of WT1 [PMID 27251275, 29040381, 33184107]; XIAP [PMID 25159151, 27251275, 29678905]; ZNF281 [PMID 21712546, 29179460]; ZNF322 [PMID 23186163, 28581525].
GSK3B has its phosphorylation controlled by AKT1 [PMID 7980435, 8524413, 8985174, 9478990, 9582355, 9712142 and 357 more]; AURKA [PMID 7980435, 8985174, 9722592, 10716737, 11035810, 11254732 and 341 more]; EEF2K [PMID 7980435, 8985174, 9722592, 10716737, 11035810, 11254732 and 341 more]; MAP2K1 [PMID 10995469, 11495916, 12228224, 12522140, 12764143, 12890758 and 128 more]; MAP4K5 [PMID 7980435, 8985174, 9722592, 10716737, 11035810, 11254732 and 341 more]; MAPK1 [PMID 16039586, 18451303]; MAPK14 [PMID 15302935, 16039586, 17192257, 17446864, 18451303, 18669648 and 19 more]; MAPK3 [PMID 16039586, 18451303]; MET [PMID 30711629]; PRKACA [PMID 7980435, 8985174, 9722592, 10716737, 11035810, 11254732 and 341 more]; PRKCA [PMID 7980435, 8985174, 9722592, 10716737, 11035810, 11254732 and 341 more]; PRKCB [PMID 7980435, 8985174, 9722592, 10716737, 11035810, 11254732 and 341 more]; PRKCD [PMID 7980435, 8985174, 9722592, 10716737, 11035810, 11254732 and 341 more]; PRKCG [PMID 7980435, 8985174, 9722592, 10716737, 11035810, 11254732 and 341 more]; PRKCH [PMID 7980435, 8985174, 9722592, 10716737, 11035810, 11254732 and 341 more]; PRKCZ [PMID 7980435, 8985174, 9722592, 10716737, 11035810, 11254732 and 344 more]; RPS6KA1 [PMID 7980435, 8985174, 9722592, 10716737, 11035810, 11254732 and 341 more]; RPS6KA3 [PMID 7980435, 8985174, 9722592, 10716737, 11035810, 11254732 and 341 more]; RPS6KB1 [PMID 7980435, 8985174, 9722592, 10716737, 11035810, 11254732 and 341 more]; RPS6KB2 [PMID 7980435, 8985174, 9722592, 10716737, 11035810, 11254732 and 341 more]; SGK1 [PMID 7980435, 8985174, 9722592, 10716737, 10995469, 11035810 and 424 more]; SGK3 [PMID 7980435, 8985174, 9722592, 10716737, 11035810, 11254732 and 341 more]; SRC [PMID 10995469, 11495916, 12228224, 12522140, 12764143, 12890758 and 128 more].
GSK3B has its state changed by AKT1 [PMID 7980435, 8524413, 8985174, 9478990, 9582355, 9712142 and 361 more].